Organism: Bacteroides fragilis (strain YCH46)

Sub-pathway: protein N(6)-(lipoyl)lysine from octanoyl-[acyl-carrier-protein]
Step 1 of 2: Octanoyltransferase, gene lipB (BF2034), UniProt Q64UP8, EC 2.3.1.181
  octanoyl-[ACP] + L-lysyl-[protein] = N(6)-octanoyl-L-lysyl-[protein] + holo-[ACP] + H(+) [RHEA:17665]
  Location: Cytoplasm
  Function: Catalyzes the transfer of endogenously produced octanoic acid from octanoyl-acyl-carrier-protein onto the lipoyl domains of lipoate-dependent enzymes. Lipoyl-ACP can also act as a substrate although octanoyl-ACP is likely to be the physiological substrate.
  Evidence for the pathway: by sequence model
Step 2 of 2: Lipoyl synthase, gene lipA (BF0976), UniProt Q64XQ0, EC 2.8.1.8
  [[Fe-S] cluster scaffold protein carrying a second [4Fe-4S](2+) cluster] + N(6)-octanoyl-L-lysyl-[protein] + 2 oxidized [2Fe-2S]-[ferredoxin] + 2 S-adenosyl-L-methionine + 4 H(+) = [[Fe-S] cluster scaffold protein] + N(6)-[(R)-dihydrolipoyl]-L-lysyl-[protein] + 4 Fe(3+) + 2 hydrogen sulfide + 2 5'-deoxyadenosine + 2 L-methionine + 2 reduced [2Fe-2S]-[ferredoxin] [RHEA:16585]
  Cofactors: [4Fe-4S] cluster
  Location: Cytoplasm
  Function: Catalyzes the radical-mediated insertion of two sulfur atoms into the C-6 and C-8 positions of the octanoyl moiety bound to the lipoyl domains of lipoate-dependent enzymes, thereby converting the octanoylated domains into lipoylated derivatives.
  Evidence for the pathway: by sequence model

Pathway: protein lipoylation via endogenous pathway (protein modification) in Bacteroides fragilis (strain YCH46).
